ANKS1B (ankyrin repeat and sterile alpha motif domain containing 1B)
Signalling relations curated in SPIKE. Organism: Homo sapiens.

- Interacts with: ERBB2 [PMID 16273093]; ERBB4 [PMID 16273093]; EGFR [PMID 16273093]; MAGEA11 (Y2H) [PMID 16189514]; ITGB1 [PMID 12606711]; ITGB2 [PMID 12606711]; ITGB3 [PMID 12606711]; ITGB7 [PMID 12606711]